Automatic matches of the figure's words to Homo sapiens gene names (unchecked): CXCR4, FLT3, CXCL12, PIM1, MTOR

Caption: Activation and targeting of prosurvival pathways mediating FLT3 resistance. (A) The downstream effectors pERK, pAKt, pS6K, and pSTAT are not sufficiently inhibited despite FLT3 signaling blockade in sorafenib-resistant FLT3 cell lines harboring acquired point mutations in the tyrosine kinase domains. The MEK/ERK pathway likely plays a central role in this feedback modulation with smaller contributions from the PI3K/AKT and STAT5 pathways. Circulating blasts are dependent on FLT3 signaling for activation of the MEK/ERK pathways. Stromal cytokines may activate the MEK/ERK pathway in stromal leukemia blasts independent of FLT3-ITD signaling, such as through CXCL12/CXCR4 interactions, conferring resistance to the clinically available FLT3 inhibitors. (B) Concomitant inhibition of CXCR4 (plerixafor), Pi3K (Pi3K inhibitors: BKM-120, IPI-145, BYL-719), MEK/ERK (PD0325901, trametinib, MEK-162, E6201), AKT/mTOR (mTOR inhibitors: CCI-779, everolimus), NF-κB inhibitors (early clinical trials), PiM-kinase inhibitors (early clinical trials), and FLT3 produces a synergistic effect in sorafenib-resistant cell lines.
Paper: Secondary mutations as mediators of resistance to targeted therapy in leukemia. Naval Daver, et al. Blood. 2015 May 21;125(21):3236-3245. PMC4440880, Figure 1
Pathway figure: Activation and targeting of prosurvival pathways mediating FLT3 resistance
